mel-16 (WB:WBGene00003201)
GO-CAM causal activity model. Organism: Caenorhabditis elegans.

Annotated activities:
- WBGene00003201 acts causally upstream of or within embryo development ending in birth or egg hatching [PMID 3224814]